Methyl ecgonine (cpd09199) in ModelSEED biochemistry

formula C10H18NO3, charge 1, mass 199.0; SMILES COC(=O)[C@@H]1[C@H]2CC[C@@H](C[C@@H]1O)[NH+]2C; InChIKey QIQNNBXHAYSQRY-UYXSQOIJSA-O

Synonyms: (1R,2R,3S,5S)-3-hydroxy-2-(methoxycarbonyl)-8-methyl-8-azoniabicyclo[3.2.1]octane; 2beta-carbomethoxy-3beta-tropine; Ecgonine methyl ester; ecgonine methyl ester; methyl (1R,2R,3S,5S)-3-hydroxy-8-methyl-8-azabicyclo[3.2.1]octane-2-carboxylate

KEGG C12448; MetaCyc CPD-9777; ChEBI 59908; BiGG egme

Formed in:
- H2O + Cocaine => H+ + Benzoate + Methyl ecgonine (rxn04559, EC 3.1.1.1, 3.1.1.84)
- 1-Methylpyrrolinium => Methyl ecgonine (rxn15735)
Consumed in:
- H2O + Methyl ecgonine <=> H+ + Methanol + Ecgonine (rxn04560, EC 3.1.1.-)
- Benzoyl-CoA + Methyl ecgonine <=> CoA + Cocaine (rxn15736, EC 2.3.1.-)
- Methyl ecgonine => 2 H+ + 2-carbomethoxy-3-tropinone (rxn25442)
- NADP + Methyl ecgonine <=> NADPH + H+ + Ecgonone methyl ester (rxn40013, EC 1.1.1.334)
- NADP + Methyl ecgonine <=> NADPH + H+ + 2-carbomethoxy-3-tropinone (rxn45847, EC 1.1.1.334)